Pathway figure: microRNA-1/133a and microRNA-206/133b clusters: Dysregulation and functional roles in human cancers
Paper: microRNA-1/133a and microRNA-206/133b clusters: Dysregulation and functional roles in human cancers. Nijiro Nohata, et al. Oncotarget. 2012 Jan;3(1):9-21. PMC3292888, F1
Candidate Homo sapiens genes, from OCR of the figure and alias matching: SCPEP1, DROSHA, DICER1

Caption: miRNA genes are transcribed by RNA polymerase II (Pol II). The resulting long transcript is capped with a specially-modified nucleotide at the 5' end, polyadenylated with multiple adenosines and spliced. The product is called primary miRNA (Pri-miRNA). Drosha crops Pri-miRNA into precursor-miRNA (Pre-miRNA). Pre-miRNA hairpins are exported from the nucleus to the cytoplasm by Exportin-5. In the cytoplasm, the pre-miRNA hairpin is cleaved by the RNase III enzyme Dicer. One strand is taken into the RNA-induced silencing complex (RISC), where the miRNA and its target interact. miRNAs that bind to mRNA targets with perfect matching induce mRNA cleavage, whereas translational repression is induced when matching is imperfect.
